Organism: Mus musculus

Ligands in cell-cell communication lists:
- L-Glutamine: listed by MEBOCOST; metabolite transporter; PMID 33953707, 30671766, 26724577, 33505538
- L-Histidine: listed by MEBOCOST; metabolite transporter; PMID 32377929
- L-Leucine: listed by MEBOCOST; metabolite transporter; PMID 33953707
- L-Methionine: listed by MEBOCOST; metabolite transporter; PMID 32377929
- L-Phenylalanine: listed by MEBOCOST; metabolite transporter; PMID 32377929
- L-Tyrosine: listed by MEBOCOST; metabolite transporter; PMID 32377929

Receptor: Slc7a5
Protein name: Large neutral amino acids transporter small subunit 1